Stylopine (cpd03080) in ModelSEED biochemistry

formula C19H17NO4, charge 0, mass 323.0; SMILES c1cc2c(c3c1C[C@H]1c4cc5c(cc4CCN1C3)OCO5)OCO2; InChIKey UXYJCYXWJGAKQY-HNNXBMFYSA-N

Synonyms: (12bS)-6,7,12b,13-tetrahydro-2H,4H,10H-[1,3]dioxolo[4,5-g][1,3]dioxolo[4',5':7,8]isoquino[3,2-a]isoquinoline; (S)-stylopine; (S)-Stylopine; 6, 7, 12b, 13e-tetrahydro-4H-bis [1, 3]benzodioxolo[5, 6-a:4' , 5' -g] quinolizine; 6,7,12b,13e-Tetrahydro-4H-bis[1,3]benzodioxolo[5,6-a:4',5'- g]quinolizine; 6,7,12b,13e-Tetrahydro-4H-bis[1,3]benzodioxolo[5,6-a:4',5'-g]quinolizine; 6,7,12b,13e-tetrahydro-4H-bis[1,3]benzodioxolo[5,6-a:4',5'-g]quinolizine; S-stylopine

KEGG C05175; MetaCyc S-STYLOPINE; ChEBI 18285

Formed in:
- NADPH + O2 + H+ + (S)-Cheilanthifoline => 2 H2O + NADP + Stylopine (rxn03206, EC 1.14.21.1)
- O2 + (S)-Cheilanthifoline + Reduced flavin <=> 2 H2O + H+ + Stylopine + Flavin (rxn47894, EC 1.14.19.64)
- O2 + (S)-Cheilanthifoline + reduced [NADPH--hemoprotein reductase] <=> 2 H2O + H+ + Stylopine + oxidized [NADPH--hemoprotein reductase] (rxn48857)
Consumed in:
- S-Adenosyl-L-methionine + Stylopine <=> S-Adenosyl-homocysteine + (S)-cis-N-methylstylopine (rxn03207, EC 2.1.1.122)
- 2 O2 + H+ + Stylopine => 2 H2O2 + Coptisine (rxn60257)